Relations of Homo sapiens PRORSD1P in Comparative Toxicogenomics Database, through Pathway Commons
Gene-to-gene relations here were derived automatically, often by joining two papers through a shared chemical. They need not mean that one gene acts on the other.

PRORSD1P has its expression controlled by NOG [PMID 27188386].
PRORSD1P is affected by N,N-diethyl-m-toluamide [PMID 28991164]; benzo[a]pyrene [PMID 27901495]; cisplatin [PMID 27392435]; dorsomorphin [PMID 27188386]; fipronil [PMID 28991164]; mercury dibromide [PMID 27188386]; methylmercury chloride [PMID 28001369]; phenylmercury acetate [PMID 26272509, 27188386]; quercetin [PMID 21632981]; quinolin-8-ol [PMID 21632981]; sunitinib [PMID 31533062]; trichostatin A [PMID 26272509, 27188386]; valproic acid [PMID 23179753, 24383497, 25979313, 26272509, 27188386, 28001369].